(2R)-2-Hydroxy-2-methylbutanenitrile (cpd20058) in ModelSEED biochemistry

formula C5H9NO, charge 0, mass 99.0; SMILES CCC(C)(O)C#N; InChIKey VMEHOTODTPXCKT-RXMQYKEDSA-N

Synonyms: (2R)-2-hydroxy-2-cyanobutane; (2R)-2-hydroxy-2-methylbutyronitrile; (R)-butan-2-one cyanohydrin; 2-Hydroxy-2-methylbutanenitrile

KEGG C18796; MetaCyc CPD-12699; ChEBI 60908

Formed in:
- HCN + MEK => (2R)-2-Hydroxy-2-methylbutanenitrile (rxn16199, EC 4.1.2.46)
- H2O + Lotaustralin => beta-D-Glucose + (2R)-2-Hydroxy-2-methylbutanenitrile (rxn25763, EC 3.2.1.21)
- NADPH + O2 + H+ + 2-methylbutyronitrile => H2O + NADP + (2R)-2-Hydroxy-2-methylbutanenitrile (rxn37423, EC 1.14.13.-)
- NADPH + O2 + H+ + (Z)-2-methylbutanal oxime => 2 H2O + NADP + (2R)-2-Hydroxy-2-methylbutanenitrile (rxn39975)
- H2O + Lotaustralin => D-Glucose + (2R)-2-Hydroxy-2-methylbutanenitrile (rxn40710, EC 3.2.1.21)
Consumed in:
- UDP-glucose + (2R)-2-Hydroxy-2-methylbutanenitrile <=> UDP + H+ + Lotaustralin (rxn37424, EC 2.4.1.63)